# EFPPEA
Type: synthetic organic

Targets:
MT1 receptor [MTNR1A] (agonist, full agonist; pKi 10.2; human; PMID 21568291)
MT2 receptor [MTNR1B] (agonist, full agonist; pKi 9.4; human; PMID 21568291)